Regulated entity: ICA1
Type: protein
Organism: Homo sapiens
Identifier: Q05084
Protein name: Islet cell autoantigen 1

Curated causal relations that act on it:
- AIRE (Autoimmune regulator) represses the expression of ICA1 by transcriptional regulation.
  Evidence (PMID 22447927): Sequence variation in promoter of Ica1 gene, which encodes protein implicated in type 1 diabetes, causes transcription factor autoimmune regulator (AIRE) to increase its binding and down-regulate expression.